Organism: Escherichia coli (strain ATCC 8739 / DSM 1576 / NBRC 3972 / NCIMB 8545 / WDCM 00012 / Crooks)

Sub-pathway: sulfite from sulfate
Step 1 of 3: Sulfate adenylyltransferase subunit 2, gene cysD (EcolC_0960), UniProt B1IUS7, EC 2.7.7.4
  sulfate + ATP + H(+) = adenosine 5'-phosphosulfate + diphosphate [RHEA:18133]
  Function: With CysN forms the ATP sulfurylase (ATPS) that catalyzes the adenylation of sulfate producing adenosine 5'-phosphosulfate (APS) and diphosphate, the first enzymatic step in sulfur assimilation pathway. APS synthesis involves the formation of a high-energy phosphoric-sulfuric acid anhydride bond driven by GTP hydrolysis by CysN coupled to ATP hydrolysis by CysD.
  Evidence for the pathway: by sequence model
Step 1 of 3: Sulfate adenylyltransferase subunit 1, gene cysN (EcolC_0961), UniProt B1IUS8, EC 2.7.7.4
  sulfate + ATP + H(+) = adenosine 5'-phosphosulfate + diphosphate [RHEA:18133]
  Function: With CysD forms the ATP sulfurylase (ATPS) that catalyzes the adenylation of sulfate producing adenosine 5'-phosphosulfate (APS) and diphosphate, the first enzymatic step in sulfur assimilation pathway. APS synthesis involves the formation of a high-energy phosphoric-sulfuric acid anhydride bond driven by GTP hydrolysis by CysN coupled to ATP hydrolysis by CysD.
  Evidence for the pathway: by sequence model
Step 2 of 3: Adenylyl-sulfate kinase, gene cysC (EcolC_0962), UniProt B1IUS9, EC 2.7.1.25
  adenosine 5'-phosphosulfate + ATP = 3'-phosphoadenylyl sulfate + ADP + H(+) [RHEA:24152]
  Evidence for the pathway: by sequence model
Step 3 of 3: Phosphoadenosine 5'-phosphosulfate reductase, gene cysH (EcolC_0950), UniProt B1IUR7, EC 1.8.4.8
  [thioredoxin]-disulfide + sulfite + adenosine 3',5'-bisphosphate + 2 H(+) = [thioredoxin]-dithiol + 3'-phosphoadenylyl sulfate [RHEA:11724]
  Location: Cytoplasm
  Function: Catalyzes the formation of sulfite from phosphoadenosine 5'-phosphosulfate (PAPS) using thioredoxin as an electron donor.
  Evidence for the pathway: by sequence model

Sub-pathway: hydrogen sulfide from sulfite (NADPH route)
Step 1 of 1: Sulfite reductase [NADPH] hemoprotein beta-component, gene cysI (EcolC_0949), UniProt B1IU78, EC 1.8.1.2
  hydrogen sulfide + 3 NADP(+) + 3 H2O = sulfite + 3 NADPH + 4 H(+) [RHEA:13801]
  Cofactors: siroheme, [4Fe-4S] cluster
  Evidence for the pathway: by sequence model
Step 1 of 1: Sulfite reductase [NADPH] flavoprotein alpha-component, gene cysJ (EcolC_0948), UniProt B1IU77, EC 1.8.1.2
  hydrogen sulfide + 3 NADP(+) + 3 H2O = sulfite + 3 NADPH + 4 H(+) [RHEA:13801]
  Cofactors: FAD, FMN
  Evidence for the pathway: by sequence model

Pathway: hydrogen sulfide biosynthesis (sulfur metabolism) in Escherichia coli (strain ATCC 8739 / DSM 1576 / NBRC 3972 / NCIMB 8545 / WDCM 00012 / Crooks).
